Organism: Homo sapiens
Source: CollecTRI2 (part 6 of 7)
Regulator class: DNA-binding transcription factor
Content: signed links from curated resources and from text mining of abstracts (ExTRI2); counts in brackets are statements of an increase or a decrease

Activated targets, continued:
- PTPN1: ExTRI2 (9 up, 1 down); PMID 21483233, 23139353, 27984084, 22580159, 18281274, 24204775, 29890336, 23612372
- SLC27A4: ExTRI2; PMID 28304381
- FYN: ExTRI2; PMID 32998341
- BRCA2: ExTRI2 (5 up, 0 down); PMID 10961992, 34952473, 10760591, 18990703
- LBP (lipopolysaccharide binding protein): ExTRI2 (2 up, 0 down); PMID 23194012
- HTT: ExTRI2; PMID 22399227, 25938884, 35965414
- DRAM1: ExTRI2; PMID 32265434
- TNFSF4: ExTRI2 (2 up, 0 down); PMID 23791017, 19220210, 27492902, 24091983
- HLA-DRB1: NTNU Curated; PMID 15964798
- THEM4: ExTRI2 (2 up, 0 down); PMID 24771044
- MAST3: ExTRI2; PMID 34854396
- NEDD4: ExTRI2 (3 up, 0 down); PMID 31690112, 16928772, 28128446
- OASL: ExTRI2; PMID 29959281
- VTCN1: ExTRI2; PMID 29872577
- TSLP: ExTRI2 (79 up, 2 down); PMID 29250125, 21148792, 21463955, 30924922, 17213320, 18832669, 32623837, 30503244 and 59 more
- IGHG3: ExTRI2 (2 up, 0 down); PMID 10878352, 15383579
- MCL1: ExTRI2 (30 up, 3 down); PMID 18761050, 30680482, 27401290, 20454508, 28687276, 29913235, 19065652, 30655851 and 37 more
- SULT1B1 (sulfotransferase family 1B member 1): ExTRI2 (3 up, 0 down); PMID 21415525
- CITED2: ExTRI2; PMID 21098220
- KRT19: ExTRI2; PMID 26566868
- ETV1: ExTRI2; PMID 31966787
- CCL3: ExTRI2 (39 up, 3 down); PMID 23233369, 31260942, 15842806, 24989845, 23633492, 27286066, 17494633, 12165280 and 39 more
- CXCL11: ExTRI2 (13 up, 0 down); PMID 11591697, 26901772, 17202361, 17274000, 30744691, 19939453, 20650898, 36935549 and 2 more
- AREG (amphiregulin): ExTRI2; PMID 22451941, 24196392
- ALKBH5: ExTRI2; PMID 34631277
- HNRNPR: ExTRI2; PMID 12147250
- PAWR (pro-apoptotic WT1 regulator): ExTRI2 (2 up, 0 down); PMID 20186924, 24503536
- MUC1: ExTRI2 (4 up, 1 down); PMID 20962044, 38036963, 28901525, 25331202, 29807357, 19706766, 36516884
- KLK3: ExTRI2 (6 up, 3 down); PMID 11909978, 22103356, 14715080, 16740653, 22403723, 16139439, 19628766
- NOTCH3: ExTRI2 (2 up, 0 down); PMID 29751972
- WNT7B: ExTRI2 (2 up, 0 down); PMID 22677559, 22328140
- MMP1: ExTRI2 (121 up, 7 down); PMID 16210649, 12133815, 22529935, 23775082, 37484321, 11284732, 11023661, 21751149 and 98 more
- PIM3: ExTRI2; PMID 28833639
- MAP3K14: ExTRI2 (11 up, 0 down); PMID 16223731, 17729113, 33867851, 25963989, 25622756, 16937494, 9928991, 15084608 and 10 more
- BCL2L1: ExTRI2, TFactS, DoRothEA_A (243 up, 13 down); PMID 16751281, 21219576, 11523242, 12578565, 24760075, 20454508, 10733571, 10482545 and 345 more
- TBXAS1: ExTRI2 (2 up, 0 down); PMID 24115277

Repressed targets (527):
- A4GALT (alpha 1,4-galactosyltransferase (P1PK blood group)): ExTRI2 (1 up, 1 down); PMID 16100442
- AANAT: ExTRI2 (3 up, 1 down); PMID 23284853, 31356684, 26887983
- ABCA1: ExTRI2 (11 up, 14 down); PMID 16492740, 24953492, 26922321, 17135302, 22498566, 29653102, 20103810, 31635197 and 14 more
- ABCB11: ExTRI2; PMID 29643332, 37173326
- ABCC5: ExTRI2; PMID 22942241
- ABCE1: ExTRI2; PMID 30455394
- ABCG1: ExTRI2 (1 up, 3 down); PMID 18583231, 28801370
- ABCG5: ExTRI2; PMID 34310734
- ACAN: ExTRI2 (1 up, 4 down); PMID 25494317, 33531032, 30367520, 26438479, 37343369, 35109750
- ACE (angiotensin I converting enzyme): ExTRI2 (4 up, 1 down); PMID 26699146, 33490164
- ACSL4: ExTRI2 (1 up, 1 down); PMID 38056575, 38034017
- ACVR1 (activin A receptor type 1): ExTRI2; PMID 22282470
- ADAMTS18: ExTRI2; PMID 33997938, 28503860
- ADRA1A: ExTRI2 (0 up, 2 down); PMID 18028103
- AFP: ExTRI2 (3 up, 1 down); PMID 28970114, 36591565, 15466196, 26515460
- ALB: ExTRI2; PMID 27546535
- ALPI (alkaline phosphatase, intestinal): ExTRI2 (1 up, 1 down); PMID 10454539, 18780829, 12874830
- ANK3: ExTRI2 (0 up, 2 down); PMID 28181483
- ANKH: ExTRI2 (0 up, 4 down); PMID 22437419
- ANKRD1 (ankyrin repeat domain 1): ExTRI2 (2 up, 1 down); PMID 22085644, 15805281
- AOC3: ExTRI2; PMID 35174543
- APAF1: ExTRI2 (0 up, 2 down); PMID 26183023, 24143232
- APBA2: ExTRI2; PMID 10777610
- APBB1: ExTRI2; PMID 12653567
- APH1A: ExTRI2; PMID 22654105
- APLNR: ExTRI2; PMID 32015687
- APOA1: ExTRI2 (4 up, 13 down); PMID 30012475, 12882972, 19041816, 31842455, 32820707, 32708494, 34903152, 29442267 and 2 more
- APOC3: ExTRI2 (2 up, 3 down); PMID 16771709, 8036173, 11229886, 31912930, 37902017
- APOE: ExTRI2 (1 up, 8 down); PMID 26981206, 15893602, 32203807, 25899745, 17553793, 18467438, 15181251, 18678613
- AQP11: ExTRI2; PMID 27763558
- AQP2: ExTRI2, NTNU Curated (3 up, 4 down); PMID 18703515, 19828675, 19244407, 27980322, 30009821, 24466344
- AQP3: ExTRI2 (3 up, 3 down); PMID 29038361, 32774435, 29129744, 27763558, 19619514
- AQP5: ExTRI2 (4 up, 16 down); PMID 11279049, 31811204, 29083535, 25847253, 29104484, 20522648, 26537593, 25878490 and 7 more
- AQP7: ExTRI2; PMID 27763558
- ARRB1: ExTRI2 (3 up, 2 down); PMID 29485902
- ARRB2: ExTRI2; PMID 34194560
- ASS1: ExTRI2 (1 up, 2 down); PMID 17496212, 15820746, 26731042
- ATP2A2: ExTRI2 (0 up, 2 down); PMID 33589793, 25008120
- AVPR2: ExTRI2; PMID 19828675
- BAG2: ExTRI2 (0 up, 2 down); PMID 25985852
- BAMBI: ExTRI2 (1 up, 5 down); PMID 17952090, 24448807, 35101388, 38099498, 29424488
- BANF1: ExTRI2; PMID 37855526
- BCL2L11: ExTRI2 (4 up, 6 down); PMID 29565269, 26768725, 20067466, 23043547, 30353128, 20705940, 26124677, 21525290 and 3 more
- BCL6 (BCL6 transcription repressor): ExTRI2 (1 up, 1 down); PMID 17785208, 17785200, 25244079, 34910106, 25280001
- BGLAP: ExTRI2 (2 up, 5 down); PMID 26179215, 34358809, 27401008, 22738794, 29753717, 22441665
- BHMT (betaine--homocysteine S-methyltransferase): ExTRI2 (0 up, 2 down); PMID 16953798
- BLNK: ExTRI2; PMID 18245482, 29144032
- BLVRA: NTNU Curated; PMID 20410444
- BMAL1: ExTRI2 (0 up, 2 down); PMID 34481895, 32078488
- BMF: ExTRI2; PMID 26455434
- BMPER: ExTRI2; PMID 21900199
- BMPR2: ExTRI2 (0 up, 2 down); PMID 33106824, 28755990
- BNIP3: ExTRI2 (2 up, 25 down); PMID 23395931, 33388412, 16344406, 17082476, 19088195, 21293853, 31566215, 27886395 and 4 more
- BRMS1: ExTRI2; PMID 15867352
- CA9: ExTRI2 (2 up, 4 down); PMID 27431580, 29248440, 17912235, 34034094, 36707625, 28929255
- CACNA1C: ExTRI2 (0 up, 2 down); PMID 33911193, 33589793
- CAPNS1: ExTRI2 (4 up, 1 down); PMID 20419804, 22355367, 34118141
- CARD9: ExTRI2; PMID 34769321
- CASP7: ExTRI2; PMID 22340043
- CAV2: ExTRI2; PMID 30707892
- CAV3: ExTRI2; PMID 30707892
- CBL: ExTRI2 (1 up, 1 down); PMID 36961449, 20011623
- CBLB: ExTRI2 (1 up, 7 down); PMID 25762784, 29972257, 36961449
- CCNG1: ExTRI2; PMID 32114412
- CD27: ExTRI2; PMID 35021606, 19723087
- CD276: ExTRI2 (1 up, 1 down); PMID 18547648, 33492448
- CD4: ExTRI2 (0 up, 2 down); PMID 21666058
- CD7: ExTRI2 (2 up, 1 down); PMID 18355446, 19937140
- CD82: ExTRI2 (3 up, 4 down); PMID 34503110, 21454613, 11212267, 11279141, 12150997, 16260083
- CD99: ExTRI2, NTNU Curated (1 up, 8 down); PMID 22083306, 11369656, 12774919
- CDH1: ExTRI2 (8 up, 54 down); PMID 27855404, 16862183, 36852808, 20683022, 23670240, 32000730, 35014673, 24115825 and 49 more
- CDK5R1: ExTRI2 (1 up, 1 down); PMID 19049962
- CDK5RAP3: ExTRI2 (0 up, 2 down); PMID 31829413
- CDKN1B: ExTRI2 (3 up, 5 down); PMID 19038492, 22856547, 15100294, 26056802, 19447221, 30726934, 36155410, 18566599
- CDKN2B: ExTRI2 (1 up, 1 down); PMID 21790895, 25015109
- CES1 (carboxylesterase 1): ExTRI2 (1 up, 1 down); PMID 34217990, 33878036, 35252551
- CES2 (carboxylesterase 2): ExTRI2; PMID 21237253
- CETP: ExTRI2 (1 up, 1 down); PMID 22056562
- CFH: ExTRI2 (0 up, 3 down); PMID 19540598, 18801740, 22302353, 25805734
- CHRNA7: NTNU Curated; PMID 20926142
- CIDEA: ExTRI2; PMID 27551468, 18607384
- CIRBP: ExTRI2; PMID 28955803
- CLDN5: ExTRI2 (1 up, 6 down); PMID 22138107, 22310643, 25816133, 27504984, 15815581, 23505411
- CLEC10A: ExTRI2 (1 up, 1 down); PMID 17342418, 22593154
- CLEC2D: ExTRI2; PMID 36300111
- CLEC7A: ExTRI2; PMID 28674449
- CLOCK: ExTRI2 (0 up, 4 down); PMID 34807912, 30366905, 30382078
- COL17A1: ExTRI2; PMID 28351660
- COL1A1: ExTRI2 (0 up, 8 down); PMID 22139845, 22673730, 26655640, 31797546, 30972168
- COL2A1: ExTRI2 (1 up, 2 down); PMID 23618358, 19022820, 18044710
- COMMD1: ExTRI2; PMID 25520503
- COMT: ExTRI2 (0 up, 4 down); PMID 26187567, 19291302
- CPNE1: ExTRI2; PMID 34977878
- CRIP2: ExTRI2 (1 up, 1 down); PMID 21540330, 26934316
- CRMP1: ExTRI2; PMID 36317060
- CSN2: ExTRI2 (1 up, 4 down); PMID 10834938, 12596040, 10959420, 14976147, 15016959
- CSNK1A1: ExTRI2; PMID 33145778
- CSNK2A2: ExTRI2 (1 up, 1 down); PMID 10849443, 19027835
- CST7: ExTRI2; PMID 11279141
- CUEDC2: ExTRI2; PMID 34257080
- CX3CR1: ExTRI2 (5 up, 7 down); PMID 24862326, 23026294, 22941344, 27084772, 31138231, 32686027, 22815945
- CYLD: ExTRI2 (5 up, 4 down); PMID 15226292, 30269739, 31852310, 24495516, 25907801, 32228251, 27391066, 19046922 and 4 more
- CYP11A1: ExTRI2; PMID 24570488
- CYP1A1: ExTRI2 (1 up, 6 down); PMID 19275551, 20132803, 18078826, 11470802, 34171359, 30980910, 31682781
- CYP1A2: ExTRI2 (0 up, 6 down); PMID 34031539, 36775544, 19002106
- CYP21A2: ExTRI2 (0 up, 2 down); PMID 19002106, 24413062
- CYP2A13: ExTRI2 (1 up, 2 down); PMID 36583631, 23884085, 30478833
- CYP2D6 (cytochrome P450 family 2 subfamily D member 6 (gene/pseudogene)): ExTRI2; PMID 37833431
- CYP2E1: ExTRI2 (1 up, 1 down); PMID 19275551, 36997055, 19002106
- CYP3A4: ExTRI2 (4 up, 15 down); PMID 34031539, 36775544, 31280915, 30312753, 16608838, 30848264, 24739263, 19002106 and 4 more
- CYP4F11: ExTRI2 (0 up, 5 down); PMID 22011441, 33310663
- CYP4F3: ExTRI2 (0 up, 3 down); PMID 36899906, 35947545, 16841097, 21703360
- CYP7A1: ExTRI2; PMID 33132196
- DAPK1: ExTRI2, NTNU Curated (0 up, 2 down); PMID 22096027, 24217921
- DDIT3: ExTRI2 (2 up, 9 down); PMID 11360202, 17927985, 20424162, 30770792, 17912235, 21667023, 37858840, 12640121 and 3 more
- DEPDC1: ExTRI2; PMID 29963168, 28555424
- DEPTOR: ExTRI2 (0 up, 2 down); PMID 27179948
- DES (desmin): ExTRI2 (1 up, 1 down); PMID 31811410, 8417364
- DIO1: ExTRI2 (1 up, 5 down); PMID 25944909, 10930442, 26996367
- DLG4: ExTRI2; PMID 21471377, 32492450
- DMC1: ExTRI2; PMID 30201439
- DNAH8: ExTRI2 (4 up, 4 down); PMID 18348163, 31393950, 22271589, 31502430, 24819540, 12957788, 27501354
- DOT1L (DOT1 like histone lysine methyltransferase): ExTRI2; PMID 26214134
- DSC1: ExTRI2; PMID 37620794
- DSP: ExTRI2; PMID 16862183
- DSPP: ExTRI2 (2 up, 1 down); PMID 35485233, 24024985
- DUSP4: ExTRI2; PMID 23812841
- DUSP6: ExTRI2; PMID 22178882
- E2F1: ExTRI2 (2 up, 3 down); PMID 23237561, 26850372, 34125448, 21625432, 17707233, 25628919, 9722600
- ECM1: ExTRI2 (1 up, 1 down); PMID 36145166
- EEF2K: ExTRI2; PMID 31636182
- EFEMP1: ExTRI2 (3 up, 1 down); PMID 32707048, 25987128, 28414309
- EIF2AK3 (eukaryotic translation initiation factor 2 alpha kinase 3): ExTRI2 (1 up, 1 down); PMID 25142612, 27863427
- EIF4EBP1: ExTRI2; PMID 29913235, 16928772, 21799944
- ELAVL1: ExTRI2 (3 up, 1 down); PMID 29285201, 37667861, 18824170
- ELN: ExTRI2 (1 up, 1 down); PMID 15814588, 25752195, 8552187
- EPCAM: ExTRI2 (1 up, 3 down); PMID 36428553, 25893293, 11505407, 12926061
- EPHB3: ExTRI2; PMID 35582627
- ERAL1: ExTRI2; PMID 19584059
- ERBIN: ExTRI2 (1 up, 1 down); PMID 32963622
- ESR1: ExTRI2 (3 up, 7 down); PMID 19433448, 25450861, 23829885, 35790443, 19584059, 29753772, 25752574, 17700572 and 3 more
- ESRRA: ExTRI2; PMID 21625432
- ESRRB: ExTRI2; PMID 20978184
- F2R: ExTRI2 (1 up, 1 down); PMID 19723087, 32200667
- F5: ExTRI2; PMID 27546535
- FAF1 (Fas associated factor 1): ExTRI2 (2 up, 2 down); PMID 24810049, 28030825, 17046979, 19223589
- FAS-AS1: ExTRI2; PMID 27067490
- FBLN1: ExTRI2 (1 up, 1 down); PMID 32640908, 23027620
- FBLN5: ExTRI2; PMID 27181406
- FBP1: ExTRI2 (0 up, 6 down); PMID 19881551, 36900384, 32439898
- FBXW7: ExTRI2; PMID 30783083, 32953795
- FCGR2A: ExTRI2; PMID 35739102
- FCGRT: ExTRI2 (1 up, 1 down); PMID 36602596, 17709515
- FFAR4: ExTRI2; PMID 27881903, 33880584
- FGF10: ExTRI2 (0 up, 11 down); PMID 20861353, 23558680
- FGF21: ExTRI2 (3 up, 2 down); PMID 31648561, 29699061, 35293599, 32736697
- FLG: ExTRI2 (2 up, 4 down); PMID 33841016, 28347830, 34691014, 27313009, 33450637
- FLT1: ExTRI2 (1 up, 1 down); PMID 23902770, 29845261
- FNDC3B: ExTRI2; PMID 19472311
- FOSL1: ExTRI2 (3 up, 1 down); PMID 27286066, 19448637, 20703218
- FOXA2: ExTRI2; PMID 38084145
- FOXD3 (forkhead box D3): ExTRI2 (0 up, 2 down); PMID 19666576, 19901553
- FOXO1: ExTRI2 (1 up, 3 down); PMID 31095939, 22312433, 36929740, 26153519, 26700816
- FOXO3: ExTRI2 (1 up, 4 down); PMID 37188001, 28115715, 27091996, 16928772, 34455406, 24603988, 36445360, 28031321 and 1 more
- FOXP1: ExTRI2 (0 up, 2 down); PMID 32386462, 30213873, 25844669
- FPGS: ExTRI2; PMID 32587478
- FPR2: ExTRI2 (1 up, 1 down); PMID 29312335, 35018584
- FXR1: ExTRI2; PMID 30402866
- G6PC1 (glucose-6-phosphatase catalytic subunit 1): NTNU Curated (0 up, 2 down); PMID 15167811
- GADD45G: ExTRI2 (0 up, 2 down); PMID 23681230, 12932304
- GAPDH: ExTRI2; PMID 26059504
- GAS6: ExTRI2; PMID 31903163
- GAST: ExTRI2 (1 up, 3 down); PMID 24009751, 16081638, 19166966, 10706730
- GBE1: ExTRI2; PMID 32439898
- GCK: ExTRI2; PMID 31095939
- GCLM: ExTRI2 (1 up, 2 down); PMID 20159942, 33565572, 33424997
- GDE1: ExTRI2 (0 up, 4 down); PMID 21081469, 29044221, 29422113
- GDF5: ExTRI2 (3 up, 1 down); PMID 25223801, 28514714
- GDNF: ExTRI2 (1 up, 3 down); PMID 33314792, 11072069, 17982885, 23301037
- GFI1: ExTRI2; PMID 33157351
- GHRL: ExTRI2 (0 up, 4 down); PMID 29694505, 34125448
- GJA1 (gap junction protein alpha 1): ExTRI2 (6 up, 5 down); PMID 22564436, 18297686, 32176265, 20110337, 25342173, 16958087, 24371460, 31110245 and 3 more
- GLUL: ExTRI2; PMID 35344214
- GNPAT: ExTRI2 (0 up, 3 down); PMID 28292831
- GNRH1: ExTRI2 (1 up, 9 down); PMID 32168098, 33165202, 32658125, 25554578, 37118330, 23636330, 24158306
- GPD1L: ExTRI2; PMID 25341039
- GPR34: ExTRI2; PMID 26851221
- GPR39: ExTRI2; PMID 34743948
- GPRC5A: ExTRI2 (0 up, 5 down); PMID 36413416, 34553078
- GPX1: ExTRI2 (2 up, 4 down); PMID 31032363, 25356106, 26782341, 21544513, 37047782
- GRK5: ExTRI2; PMID 22389501, 30662593, 23485819
- GSK3B: ExTRI2 (1 up, 2 down); PMID 22290291, 33648290, 27302922, 29706964, 19779850
- HBE1: ExTRI2 (1 up, 1 down); PMID 11942414, 15483747
- HBZ: ExTRI2; PMID 10205175
- HCK: ExTRI2 (2 up, 1 down); PMID 31935288
- HDAC6: ExTRI2 (1 up, 1 down); PMID 23402884, 25817558
- HDAC9: ExTRI2 (1 up, 1 down); PMID 25661379, 26776669
- HES1: ExTRI2 (6 up, 5 down); PMID 20515776, 11884528, 19914905, 27684192, 17876798, 28122586, 33314792, 26431276 and 2 more
- HEY1: ExTRI2; PMID 26431276
- HHEX: ExTRI2; PMID 14645512
- HHLA2: ExTRI2; PMID 37210768
- HLF: ExTRI2; PMID 32289442
- HMGCR (3-hydroxy-3-methylglutaryl-CoA reductase): ExTRI2 (1 up, 3 down); PMID 26825354, 19095962, 26208883, 34626855
- HNF1A: ExTRI2; PMID 26221053, 34658787, 36463340, 33093650
- HNF1B: ExTRI2 (1 up, 1 down); PMID 26030369, 28285191
- HNF4A: ExTRI2 (2 up, 5 down); PMID 22301786, 26870992, 17950943, 24752868
- HOOK3: ExTRI2; PMID 36974922
- HOXA-AS2: ExTRI2; PMID 30658190
- HOXA1: ExTRI2; PMID 31934137
- HOXA9: ExTRI2 (0 up, 7 down); PMID 28723696, 23448971, 18068911, 33882503
- HRH4: ExTRI2; PMID 20008488
- HRK: ExTRI2; PMID 23764004
- HSD11B2: ExTRI2; PMID 15659537
- HSF1: ExTRI2 (1 up, 2 down); PMID 22490544, 9632711, 14502236
- HSP90B2P: ExTRI2; PMID 22490544, 9632711
- HSPA1B: ExTRI2 (3 up, 3 down); PMID 21439970, 23340653, 27524398, 32018209, 23836405, 22948204
- IBSP: ExTRI2; PMID 15516323, 29753717
- IDH1 (isocitrate dehydrogenase (NADP(+)) 1): ExTRI2; PMID 28400269, 30488444
- IFNGR1 (interferon gamma receptor 1): ExTRI2 (1 up, 1 down); PMID 16426148, 31793076
- IGF1 (insulin like growth factor 1): ExTRI2 (6 up, 5 down); PMID 33886620, 36120949, 21592969, 18719026, 34663724, 29483920, 21062912
- IGFBP6: ExTRI2 (0 up, 2 down); PMID 18982452
- IL17RD: ExTRI2; PMID 30862497
- IL24: ExTRI2 (2 up, 1 down); PMID 24211183, 29749438
- IL33R: ExTRI2; PMID 31812341
- ILK: ExTRI2 (3 up, 1 down); PMID 19334037, 26837762, 26905583, 25398317
- ING4: ExTRI2 (0 up, 2 down); PMID 19775294, 21056991
- INPP5D (inositol polyphosphate-5-phosphatase D): ExTRI2 (0 up, 2 down); PMID 19047050, 22509484
- INS (insulin): ExTRI2 (0 up, 2 down); PMID 22558381, 26306596, 32771559
- IQGAP1: ExTRI2 (1 up, 2 down); PMID 25684348, 33743313
- IRAK3: ExTRI2 (2 up, 2 down); PMID 22928050, 17558906, 19561104, 28088611
- IRF3: ExTRI2 (1 up, 1 down); PMID 34350857, 17468758
- IRS1: ExTRI2 (1 up, 4 down); PMID 35320949, 26843885, 31060494, 31981662, 28987000
- ITCH: ExTRI2 (1 up, 2 down); PMID 28298321, 23782702, 25815880, 28439030
- ITGA2B: ExTRI2 (1 up, 1 down); PMID 24730061, 21454454
- ITGA6: ExTRI2; PMID 26013602
- IVL: ExTRI2 (1 up, 1 down); PMID 16140218, 23528210
- KCNIP2: ExTRI2 (0 up, 2 down); PMID 33911193, 30760025, 26175853
- KCNMB1 (potassium calcium-activated channel subfamily M regulatory beta subunit 1): ExTRI2; PMID 24570002
- KCNN3: ExTRI2 (0 up, 2 down); PMID 31415760
- KDM1A: ExTRI2; PMID 33367935
- KDM2A: ExTRI2 (1 up, 1 down); PMID 20080798, 22684508
- KISS1: ExTRI2; PMID 26607092
- KL: ExTRI2 (3 up, 16 down); PMID 29131380, 27760772, 21719790, 24386260, 27779100, 30612312, 21389697, 34274652 and 4 more
- KLB (klotho beta): ExTRI2 (0 up, 3 down); PMID 29699061, 26670488, 36373585
- KLF2: ExTRI2 (0 up, 3 down); PMID 15988006, 32079517, 37539239
- KLF5: ExTRI2; PMID 30879099, 16102021
- KRT15: ExTRI2; PMID 15060141
- KRT32: ExTRI2 (0 up, 2 down); PMID 12372765
- LAMP3: ExTRI2; PMID 27697285
- LBH: ExTRI2; PMID 25557837
- LDLR: ExTRI2 (1 up, 4 down); PMID 33760160, 29262615, 31095939, 25142612, 24594319, 32685494
- LILRB1: ExTRI2; PMID 26261179, 30728051
- LINC00526: ExTRI2; PMID 31240814
- LINC01140: ExTRI2; PMID 31748847
- LRP1: ExTRI2 (2 up, 3 down); PMID 27931217, 32400857, 33246059, 24440681
- LRRFIP1: ExTRI2 (1 up, 1 down); PMID 33882503, 19559015
- LTBR: ExTRI2 (2 up, 2 down); PMID 25369740, 31065023, 33194960, 27182285
- LTC4S: ExTRI2 (1 up, 2 down); PMID 12574384, 19087874
- LYL1: ExTRI2; PMID 36119114
- MALT1: ExTRI2 (3 up, 3 down); PMID 33482470, 19772915, 33802402, 19723087, 35309901, 33194960, 28286260
- MAP2K6: ExTRI2; PMID 28941865
- MAP2K7: ExTRI2 (1 up, 2 down); PMID 14743220, 34236649, 16267788, 29045468
- MAP3K1: ExTRI2 (0 up, 2 down); PMID 19723087, 33194960
- MAPK14 (mitogen-activated protein kinase 14): ExTRI2 (4 up, 4 down); PMID 35790443, 29758494, 23281704, 34934622, 20573801, 28962819, 29399695, 36577158 and 6 more
- MAPK3: ExTRI2 (1 up, 1 down); PMID 29758494, 19135439, 21343351
- MAPK8: ExTRI2 (19 up, 27 down); PMID 16341124, 22899934, 15755895, 12446776, 15026320, 34542891, 17384263, 16483929 and 31 more
- MAPK9 (mitogen-activated protein kinase 9): ExTRI2 (0 up, 2 down); PMID 12417721
- MAT1A: ExTRI2; PMID 32080887
- MC1R: ExTRI2; PMID 24701351
- MEF2C: ExTRI2; PMID 29320732
- MEG3: ExTRI2; PMID 28374914, 32057180
- MFGE8: ExTRI2; PMID 24645646
- MFN1: ExTRI2 (0 up, 2 down); PMID 31285364
- MFN2: ExTRI2; PMID 27337995
- MGP: ExTRI2 (0 up, 5 down); PMID 22796540, 32979364
- MIR10A: ExTRI2 (2 up, 1 down); PMID 20118242, 31353963
- MIR1262: ExTRI2; PMID 37867436
- MIR1275: ExTRI2; PMID 28901460
- MIR1276 (microRNA 1276): ExTRI2 (0 up, 4 down); PMID 32673666, 32225068, 24418602
- MIR1322: ExTRI2; PMID 34632963
- MIR144: ExTRI2; PMID 32492291
- MIR145: ExTRI2; PMID 30876463, 30586667
- MIR181D: ExTRI2 (0 up, 2 down); PMID 35462275
- MIR194-1: ExTRI2 (0 up, 2 down); PMID 32522221
- MIR200C: ExTRI2 (2 up, 1 down); PMID 23824089
- MIR203A: ExTRI2 (0 up, 3 down); PMID 29284791, 22205737, 31265948
- MIR223: ExTRI2 (1 up, 1 down); PMID 28295449, 26552919
- MIR23A (microRNA 23a): ExTRI2; PMID 22634383, 26540574
- MIR23B: ExTRI2 (0 up, 2 down); PMID 28035060
- MIR26A1: ExTRI2 (1 up, 3 down); PMID 23254997, 26182366, 30756482
- MIR27B: ExTRI2 (1 up, 2 down); PMID 20131257, 29661829, 26244871
- MIR3178 (microRNA 3178): ExTRI2; PMID 27493095
- MIR320A (microRNA 320a): ExTRI2 (1 up, 1 down); PMID 29062067, 32098696
- MIR34C: ExTRI2 (1 up, 1 down); PMID 32682816, 28130056
- MIR376C: ExTRI2 (1 up, 1 down); PMID 29441940
- MIR448: ExTRI2 (1 up, 2 down); PMID 33108349, 28342869, 20798686
- MIR4488: ExTRI2; PMID 32902737
- MIR488: ExTRI2; PMID 35343383
- MIR503HG: ExTRI2; PMID 35707534
- MIR506: ExTRI2 (0 up, 4 down); PMID 23717581, 28926924, 27065335
- MIR513B: ExTRI2; PMID 29891911
- MIR558: ExTRI2; PMID 23611898
- MIR98: ExTRI2 (0 up, 2 down); PMID 25277211, 26244871
- MIRLET7C: ExTRI2 (1 up, 2 down); PMID 32960786, 24704393
- MIRLET7D: ExTRI2; PMID 34440358
- MIRLET7I: ExTRI2; PMID 17660297
- MITF: ExTRI2 (1 up, 4 down); PMID 28276104, 32673666, 24771846, 26824319
- MME: ExTRI2 (0 up, 3 down); PMID 20947507
- MPL: ExTRI2; PMID 30463008
- MRC1: ExTRI2 (1 up, 1 down); PMID 36746295, 30084534, 38043934
- MRGPRF: ExTRI2; PMID 22933289
- MSH2: ExTRI2; PMID 27261510
- MUC17: ExTRI2 (0 up, 2 down); PMID 16737958, 36778111
- MYH6: ExTRI2; PMID 19620128
- MYO10: ExTRI2; PMID 25749519
- MYOCD: ExTRI2 (0 up, 10 down); PMID 30024594, 23702880, 25384061, 31838061, 18296632
- MYOD1: ExTRI2 (4 up, 16 down); PMID 20069545, 11009425, 15374962, 25580985, 21127072, 11847111, 14522944, 34619550 and 8 more
- NAF1: ExTRI2; PMID 15722553, 12965196
- NAIP: ExTRI2; PMID 20044205, 24970592
- NCOR1: ExTRI2; PMID 17876798
- NCOR2: ExTRI2; PMID 17876798
- NCSTN: ExTRI2 (0 up, 2 down); PMID 29899688, 22654105
- NDRG1: ExTRI2 (1 up, 1 down); PMID 25200670, 29161883, 37047218
- NKIRAS1: ExTRI2; PMID 34929253
- NKIRAS2: ExTRI2 (1 up, 2 down); PMID 30684592, 30078007, 20351193, 19843862
- NKRF: ExTRI2 (1 up, 1 down); PMID 28322300, 22441735, 34953057, 23808420
- NLK (nemo like kinase): ExTRI2; PMID 26503628, 36250966
- NME2: ExTRI2 (0 up, 2 down); PMID 25906011
- NOD1: ExTRI2 (3 up, 2 down); PMID 16757890, 19260860, 19723087, 20003503
- NPHS2: ExTRI2 (1 up, 1 down); PMID 31638199, 29115406
- NPNT: ExTRI2 (0 up, 2 down); PMID 21689636
- NQO1 (NAD(P)H quinone dehydrogenase 1): ExTRI2 (4 up, 9 down); PMID 7857313, 18752316, 37638286, 26360102, 33565572, 9058597, 25585822, 36699607 and 4 more
- NR0B2: ExTRI2 (1 up, 1 down); PMID 28204833, 19864602
- NR1D1: ExTRI2 (0 up, 3 down); PMID 24252172, 33676046, 33055157
- NR1D2: ExTRI2; PMID 30366905
- NR1H3: ExTRI2 (1 up, 1 down); PMID 25475966, 25064633
- NR1H4: ExTRI2; PMID 26292095
- NR1I2: ExTRI2 (0 up, 8 down); PMID 19505191, 34217990, 30848264, 31490979, 18334180, 35280431, 31280915, 31581194 and 1 more
- NR1I3: ExTRI2 (0 up, 2 down); PMID 34217990, 15382119, 18334180
- NR3C1: ExTRI2 (5 up, 5 down); PMID 35028860, 11381138, 31182584, 9792627, 36811108, 20153803, 19906234, 21057058 and 1 more
- NR5A1 (nuclear receptor subfamily 5 group A member 1): ExTRI2 (1 up, 1 down); PMID 12917325
- NR5A2: ExTRI2; PMID 34310734, 37173326
- NRG1: ExTRI2 (0 up, 3 down); PMID 34023356
- NRP1 (neuropilin 1): ExTRI2 (1 up, 3 down); PMID 35064377, 32664340, 16289960
- NSD1: ExTRI2; PMID 25611383
- OCLN: ExTRI2 (8 up, 10 down); PMID 32835592, 32795848, 11432982, 33324396, 22135309, 21480332, 19128033, 34085161 and 13 more
- OGN: ExTRI2 (1 up, 1 down); PMID 27721232, 26885118, 32922434, 12221085
- OPRK1: ExTRI2; PMID 32454946
- OPRM1: ExTRI2 (2 up, 1 down); PMID 23485395, 16299031
- OSR1: ExTRI2; PMID 37642735
- OTUB2: ExTRI2; PMID 32003539
- OTUD1 (OTU deubiquitinase 1): ExTRI2 (1 up, 1 down); PMID 29734366, 35280681
- OTUD7B: ExTRI2 (1 up, 1 down); PMID 25907801, 32748687, 26928365
- OVOL2: ExTRI2; PMID 35346238
- P4HA1: ExTRI2 (0 up, 2 down); PMID 27120457

Regulator: NFKB2 (nuclear factor kappa B subunit 2)
